MNXR161828: Phospholipid: diacylglycerol acyltransferase (18:1(9Z)/16:1(9Z)/18:1(9Z))

Reaction: Phosphatidylethanolamine(16:0/18:1(9Z)) + 1,2-Diacyl-sn-glycerol (1-(9Z)-octadecenoyl,2-(9Z)-hexadecenoyl, 18:1(9Z)/16:1(9Z)) = Triacylglycerol (18:1(9Z)/16:1(9Z)/18:1(9Z)) + 1-hexadecanoyl-sn-glycero-3-phosphoethanolamine
Not balanced or not checked.

The same reaction in each source database:
- BiGG PLDAGAT_OLE_HDE_OLE_PE_10_c (Phospholipid: diacylglycerol acyltransferase (18:1(9Z)/16:1(9Z)/18:1(9Z))): 1-Acyl-sn-glycero-3-phosphoethanolamine (n-C16:0) + Triacylglycerol (18:1(9Z)/16:1(9Z)/18:1(9Z)) = 1,2-Diacyl-sn-glycerol (1-(9Z)-octadecenoyl,2-(9Z)-hexadecenoyl, 18:1(9Z)/16:1(9Z)) + Phosphatidylethanolamine(16:0/18:1(9Z))
